N(7)-methylguanine-tRNA biosynthesis in Saccharomyces cerevisiae (strain ATCC 204508 / S288c) (Baker's yeast)

Class: tRNA modification

Member: tRNA (guanine-N(7)-)-methyltransferase, gene TRM8 (YDL201W), UniProt Q12009, EC 2.1.1.33
  guanosine(46) in tRNA + S-adenosyl-L-methionine = N(7)-methylguanosine(46) in tRNA + S-adenosyl-L-homocysteine [RHEA:42708] PMID:15811913
  Location: Nucleus
  Evidence for the pathway: by sequence model
Member: tRNA (guanine-N(7)-)-methyltransferase non-catalytic subunit TRM82, gene TRM82 (YDR165W), UniProt Q03774
  Location: Nucleus
  Function: Required for the formation of N(7)-methylguanine at position 46 (m7G46) in tRNA, a modification required to maintain stability of tRNAs; its absence resulting in tRNA decay. In the complex, it is required to stabilize and induce conformational changes of the catalytic subunit.
  Evidence for the pathway: experimental (PMID:26416026)
